The One Electron Transmembrane Transfer Complex (DsrMKJOP) Family (TC 5.B.12)

Transporter Classification Database family. Class 5: Transmembrane Electron Carriers; subclass 5.B: Transmembrane 1-electron transfer carriers. Superfamily: Iron-Sulfur Protein (ISP) Superfamily.

The One Electron Transmembrane Transfer Complex (DsrMKJOP) Family

Sulfate-reducing organisms use sulfate as an electron acceptor in an anaerobic respiratory process. Sulfur metabolism is one of the oldest known redox geochemical cycles in our atmosphere. These redox processes utilize different sulfur anions, and the reactions are performed by the gene products of the dsr operon from phylogenetically diverse microorganisms. The operon is involved in the maintenance of environmental sulfur balance. Interestingly, the dsr operon is found to be present in both sulfur anion oxidizing and reducing microorganisms, and in both types of organisms, the sulfite reductase (DsrABC) protein complex plays a vital role (Ghosh and Bagchi 2015).

Genome analysis of sulfate-reducing organisms allowed the identification of two strictly conserved membrane complexes. Pires et al. 2006 reported the purification and characterization of one of these complexes, DsrMKJOP, from Desulfovibrio desulfuricans ATCC 27774. The complex has hemes of the c and b types and several iron-sulfur centers. The corresponding genes in the genome of Desulfovibrio vulgaris have similarly been analyzed. dsrM encodes an integral membrane 339 aa (6 TMSs) cytochrome b, similar to one in the complex of TC# 5.A.3.1.1; dsrK encodes a 547 aa protein homologous to the HdrD subunit of heterodisulfide reductase and similar to subunits in the complexes in 5.B.11.1.1 and 3.D.7.1.1 ; dsrJ encodes a 126 aas (1 N-terminal TMS) triheme periplasmic cytochrome c similar to subunits in 5.B.5.2.1 and 5.A.3.4.1; dsrO encodes a periplasmic 260 aa (1 N-terminal TMS) FeS protein similar to a subunit in 5.A.3.11.1; and dsrP encodes another integral membrane protein (387 aas and 10 TMSs), similar to a subunit in 5.A.3.3.3.

Sequence analysis and EPR studies indicated that DsrJ belongs to a family of multiheme cytochromes c and that its three hemes have different types of coordination, one bis-His, the second His/Met, and the third an unusual His/Cys coordination. The His/Cys-coordinated heme is only partially reduced by dithionite. About 40% of the hemes are reduced by menadiol, but no reduction is observed upon treatment with H2 and hydrogenase, irrespective of the presence of cytochrome c3. The aerobically isolated Dsr complex displays an EPR signal with similar characteristics to the catalytic [4Fe-4S]3+ species observed in heterodisulfide reductases. Further, five different [4Fe-4S]2+/1+centers are observed during a redox titration followed by EPR.The authors speculate that this system accepts electrons from a periplasmic donor (or the quinione pool in the membrane) and transfers them to the cytoplasmic sulfite reductase, DsrABC (Pires et al. 2006). Thus, DsrO and DsrJ are in the periplasm, DsrM and DsrP are transmembrane, and DsrK is on the cytoplasmic side of the membrane.

The generalized reaction proposed to be catalyzed by the Dsr complex is:

electrons (periplasmic electron donor) → electrons (cytoplasmic sulfite reductase, DsrABC)